# hsa-miR-26b*
Organism: Homo sapiens
Identifier: MIMAT0004500

Regulation collected from pathway and interaction resources:
1. MYC (Myc proto-oncogene protein) inhibits (majority of sources) or activates hsa-miR-26b* [TransmiR; PMID 21941025, 23529930, 25691459]
2. NFATC3 (Nuclear factor of activated T-cells, cytoplasmic 3) represses transcription of hsa-miR-26b* [TransmiR; PMID 23543060]